Thiamine diphosphate biosynthesis in Escherichia coli O6:K15:H31 (strain 536 / UPEC)

Class: Cofactor biosynthesis

Member: Phosphomethylpyrimidine synthase, gene thiC (ECP_4207), UniProt Q0TA71, EC 4.1.99.17
  5-amino-1-(5-phospho-beta-D-ribosyl)imidazole + S-adenosyl-L-methionine = 4-amino-2-methyl-5-(phosphooxymethyl)pyrimidine + CO + 5'-deoxyadenosine + formate + L-methionine + 3 H(+) [RHEA:24840]
  Cofactors: [4Fe-4S] cluster
  Function: Catalyzes the synthesis of the hydroxymethylpyrimidine phosphate (HMP-P) moiety of thiamine from aminoimidazole ribotide (AIR) in a radical S-adenosyl-L-methionine (SAM)-dependent reaction.
  Evidence for the pathway: by sequence model
Member: Thiazole synthase, gene thiG (ECP_4203), UniProt Q0TA75, EC 2.8.1.10
  [ThiS sulfur-carrier protein]-C-terminal-Gly-aminoethanethioate + 2-iminoacetate + 1-deoxy-D-xylulose 5-phosphate = [ThiS sulfur-carrier protein]-C-terminal Gly-Gly + 2-[(2R,5Z)-2-carboxy-4-methylthiazol-5(2H)-ylidene]ethyl phosphate + 2 H2O + H(+) [RHEA:26297]
  Location: Cytoplasm
  Function: Catalyzes the rearrangement of 1-deoxy-D-xylulose 5-phosphate (DXP) to produce the thiazole phosphate moiety of thiamine. Sulfur is provided by the thiocarboxylate moiety of the carrier protein ThiS. In vitro, sulfur can be provided by H(2)S.
  Evidence for the pathway: by sequence model

Sub-pathway: 4-methyl-5-(2-phosphoethyl)-thiazole from 5-(2-hydroxyethyl)-4-methylthiazole
Step 1 of 1: Hydroxyethylthiazole kinase, gene thiM (ECP_2142), UniProt Q0TFY8, EC 2.7.1.50
  5-(2-hydroxyethyl)-4-methylthiazole + ATP = 4-methyl-5-(2-phosphooxyethyl)-thiazole + ADP + H(+) [RHEA:24212]
  Cofactors: Mg(2+)
  Evidence for the pathway: by sequence model

Sub-pathway: thiamine phosphate from 4-amino-2-methyl-5-diphosphomethylpyrimidine and 4-methyl-5-(2-phosphoethyl)-thiazole
Step 1 of 1: Thiamine-phosphate synthase, gene thiE (ECP_4206), UniProt Q0TA72, EC 2.5.1.3
  2-[(2R,5Z)-2-carboxy-4-methylthiazol-5(2H)-ylidene]ethyl phosphate + 4-amino-2-methyl-5-(diphosphooxymethyl)pyrimidine + 2 H(+) = thiamine phosphate + CO2 + diphosphate [RHEA:47844]
  2-(2-carboxy-4-methylthiazol-5-yl)ethyl phosphate + 4-amino-2-methyl-5-(diphosphooxymethyl)pyrimidine + 2 H(+) = thiamine phosphate + CO2 + diphosphate [RHEA:47848]
  4-methyl-5-(2-phosphooxyethyl)-thiazole + 4-amino-2-methyl-5-(diphosphooxymethyl)pyrimidine + H(+) = thiamine phosphate + diphosphate [RHEA:22328]
  Cofactors: Mg(2+)
  Evidence for the pathway: by sequence model

Sub-pathway: thiamine phosphate from thiamine
Step 1 of 1: Thiamine kinase, gene thiK (ECP_1098), UniProt Q0TIW8, EC 2.7.1.89
  thiamine + ATP => thiamine phosphate + ADP + H(+) [RHEA:12012]
  Function: Catalyzes the ATP-dependent phosphorylation of thiamine to thiamine phosphate. Is involved in thiamine salvage.
  Evidence for the pathway: by sequence model
